Organism: Mus musculus

Receptors in cell-cell communication lists:
1. [this ligand] (Receptor-type tyrosine-protein phosphatase mu): listed by Baccin 2020, CellChatDB v2, ConnectomeDB2025, NicheNet v1; [this ligand] signalling; cell-cell contact; KEGG: mmu04514; inferred from the human pair; membrane ligand; curators' verdict: correct; PMID 8394372
2. Cdh1 (Cadherin-1): listed by Baccin 2020; most lists have ligand and receptor the other way round; membrane ligand; curators' verdict: not expressed
3. Cdh4 (Cadherin-4): listed by NicheNet v1; predicted
4. Ptpra (Receptor-type tyrosine-protein phosphatase alpha): listed by NicheNet v1; predicted
5. Ptprk (Receptor-type tyrosine-protein phosphatase kappa): listed by NicheNet v1; predicted
6. Ptprs (Receptor-type tyrosine-protein phosphatase S): listed by NicheNet v1; predicted
7. Rack1 (Small ribosomal subunit protein RACK1): listed by NicheNet v1; predicted

Ligand: Ptprm
Protein name: Receptor-type tyrosine-protein phosphatase mu